N-(4-(2-(2-propylpyridin-4-yl)thiazol-4-yl)phenyl)methanesulfonamide
Cricetulus griseus, Comparative Toxicogenomics Database, MeSH C561240

N-(4-(2-(2-propylpyridin-4-yl)thiazol-4-yl)phenyl)methanesulfonamide results in decreased cleavage of protein:
- SREBF2 (PMID 21561152)
